Steroids metabolism ( Steroids metabolism )
Source: INOH, through Pathway Commons. Organism: Homo sapiens.
Genes (10): FDPS, GGPS1, HMGCR, MVD, MVK, PMVK, SC5D, SOAT1, SOAT2, SQLE
Small molecules (20): (3S)-3-hydroxy-3-methylglutaryl-CoA; (R)-5-diphosphomevalonic acid; (R)-5-phosphomevalonic acid; (R)-Mevalonic acid; (S)-2,3-epoxysqualene; 2-trans,6-trans,10-trans-geranylgeranyl diphosphate; 2-trans,6-trans-farnesyl diphosphate; 5alpha-cholest-7-en-3beta-ol; acceptor; acyl-CoA; cholesta-5,7-dien-3beta-ol; cholesterol; cholesteryl ester; coenzyme A; geranyl diphosphate; hydrogen donor; hydrogen peroxide; isopentenyl diphosphate; prenyl diphosphate; squalene
Pathway Commons derived these pairs by rule from the database's reactions. Any PMIDs belong to those reactions, and may not test the pair. Where INOH names a whole class, such as kinases, every member is listed, tested or not.

Relations between its molecules:
- (R)-Mevalonic acid is consumed under control of MVK.
- squalene is consumed under control of SQLE [PMID 10666321].
- (3S)-3-hydroxy-3-methylglutaryl-CoA is consumed under control of HMGCR [PMID 2991281, 6833883, 17015489, 18216769].
- (R)-5-diphosphomevalonic acid is consumed under control of MVD [PMID 6833883, 8188698, 8626466, 17015489, 18216769].
- prenyl diphosphate is consumed under control of FDPS, GGPS1 [PMID 9741684, 10026212, 16684881, 33246356].
- cholesterol is consumed under control of SOAT1 [PMID 8049197, 8407899, 9020103, 9756920, 9857049, 10438503 and 4 more]; SOAT2 [PMID 8049197, 8407899, 9756920, 10438503, 11584272, 19141679 and 1 more].
- isopentenyl diphosphate is consumed under control of FDPS, GGPS1.
- 5alpha-cholest-7-en-3beta-ol is consumed under control of SC5D [PMID 10344195, 10786622, 12189593, 12812989, 14404284, 26114596].
- geranyl diphosphate is consumed under control of FDPS, GGPS1 [PMID 9741684, 10026212, 16684881].
- 2-trans,6-trans-farnesyl diphosphate is consumed under control of GGPS1.
- (R)-5-phosphomevalonic acid is consumed under control of PMVK.
- hydrogen donor is consumed under control of SQLE.
- acyl-CoA is consumed under control of SOAT1, SOAT2 [PMID 8049197, 8407899, 9756920, 10438503, 11584272, 19141679 and 1 more].
- (R)-Mevalonic acid is used to produce (R)-5-phosphomevalonic acid.
- squalene is used to produce acceptor; (S)-2,3-epoxysqualene [PMID 1964954, 10666321].
- (3S)-3-hydroxy-3-methylglutaryl-CoA is used to produce (R)-Mevalonic acid, coenzyme A.
- (R)-5-diphosphomevalonic acid is used to produce isopentenyl diphosphate.
- prenyl diphosphate is used to produce geranyl diphosphate [PMID 9741684, 10026212, 16684881, 33246356].
- cholesterol is used to produce coenzyme A; cholesteryl ester [PMID 4335615, 4340992, 8049197, 8407899, 9756920, 9829992 and 7 more].
- isopentenyl diphosphate is used to produce 2-trans,6-trans,10-trans-geranylgeranyl diphosphate, 2-trans,6-trans-farnesyl diphosphate, geranyl diphosphate.
- 5alpha-cholest-7-en-3beta-ol is used to produce hydrogen peroxide; cholesta-5,7-dien-3beta-ol [PMID 10344195, 12189593, 12812989, 14404284, 26114596].
- geranyl diphosphate is used to produce 2-trans,6-trans-farnesyl diphosphate.
- 2-trans,6-trans-farnesyl diphosphate is used to produce 2-trans,6-trans,10-trans-geranylgeranyl diphosphate.
- (R)-5-phosphomevalonic acid is used to produce (R)-5-diphosphomevalonic acid.
- hydrogen donor is used to produce acceptor [PMID 3107223, 3931955, 6406469, 9378846, 10027795, 11050152 and 4 more]; (S)-2,3-epoxysqualene.
- acyl-CoA is used to produce coenzyme A; cholesteryl ester [PMID 8049197, 8407899, 9756920, 10438503, 11584272, 19141679 and 1 more].
- FDPS controls production of geranyl diphosphate [PMID 9741684, 10026212, 16684881, 33246356]; 2-trans,6-trans-farnesyl diphosphate.
- GGPS1 controls production of geranyl diphosphate [PMID 9741684, 10026212, 16684881, 33246356]; 2-trans,6-trans,10-trans-geranylgeranyl diphosphate, 2-trans,6-trans-farnesyl diphosphate.
- HMGCR controls production of (R)-Mevalonic acid, coenzyme A.
- MVD controls production of isopentenyl diphosphate.
- MVK controls production of (R)-5-phosphomevalonic acid.
- PMVK controls production of (R)-5-diphosphomevalonic acid [PMID 6833883, 11111079, 14729858, 16519518, 17015489, 18216769].
- SC5D controls production of hydrogen peroxide; cholesta-5,7-dien-3beta-ol [PMID 10344195, 10786622, 12189593, 12812989, 14404284, 26114596].
- SOAT1 controls production of coenzyme A; cholesteryl ester [PMID 8049197, 8407899, 9756920, 10438503, 11584272, 15850387 and 2 more].
- SOAT2 controls production of coenzyme A; cholesteryl ester [PMID 8049197, 8407899, 9756920, 10438503, 11584272, 19141679 and 1 more].
- SQLE controls production of acceptor; (S)-2,3-epoxysqualene [PMID 10666321].
- squalene reacts with hydrogen donor.
- prenyl diphosphate reacts with isopentenyl diphosphate.
- cholesterol reacts with acyl-CoA [PMID 8049197, 8407899, 9756920, 10438503, 11584272, 19141679 and 1 more].
- isopentenyl diphosphate reacts with 2-trans,6-trans-farnesyl diphosphate, geranyl diphosphate.